A compound

[Properties]
- Formula: C20H33FO3
- Exact mass: 340.2414
- Mol weight: 340.4726

This compound is (3alpha,5beta,11beta,17beta)-9-Fluoro-17-methylandrostane-3,11,17-triol.
KEGG compound C14616
Also called: 9alpha-Fluoro-17alpha-methyl-5beta-androstane-3alpha,11beta,17-triol

[Cross-references]
- CAS: 53649-14-2
- PubChem: 17395616
- ChEBI: 34003
- NIKKAJI: J2.788.572A
